# S100A7
Organism: Homo sapiens
Protein name: Protein S100-A7

Receptors in cell-cell communication lists:
AGER (Advanced glycation end product-specific receptor): listed by ConnectomeDB2025; PMID 22783409